# Thiamine triphosphatase (thtpa, UniProt E9QBE4)

Organism: not recorded

## Reactions catalysed
Thiamine triphosphate + Water => Thiamine pyrophosphate + Phosphate